A KEGG ortholog group

[Reactions catalysed]
Dimethylallyl diphosphate + H2O <=> Dimethylallyl phosphate + Orthophosphate (R12896)

[Pathways]
Riboflavin metabolism (map00740)

The ortholog described above: phosphatase NudJ
KEGG ortholog K12152
Symbol: nudJ
EC: 3.6.1.-

[Genes in model organisms]
Escherichia coli K-12 MG1655: nudJ

[Cross-references]
COG: COG0494

[References]
Xu W et al. Three new Nudix hydrolases from Escherichia coli. J Biol Chem 281:22794-8 (2006) PMID:16766526
Wang PH et al. Biosynthesis and Activity of Prenylated FMN Cofactors. Cell Chem Biol 25:560-570.e6 (2018) PMID:29551348
